Left side:
- (5Z,8Z,11Z,14Z)-eicosatetraenoate [arachidonate]: CHEBI:32395; formula C20H31O2, charge -1; SMILES CCCCC/C=C\C/C=C\C/C=C\C/C=C\CCCC(=O)[O-]
- reduced [NADPH--hemoprotein reductase]: GENERIC:11964; reactive part FMNH2 (CHEBI:57618)
- O2 [dioxygen]: CHEBI:15379; formula O2, charge 0; SMILES O=O
Right side:
- (8S,9R)-epoxy-(5Z,11Z,14Z)-eicosatrienoate [(8S,9R)-EET(1−)]: CHEBI:131974; formula C20H31O3, charge -1; SMILES CCCCC/C=C\C/C=C\C[C@H]1O[C@H]1C/C=C\CCCC(=O)[O-]
- oxidized [NADPH--hemoprotein reductase]: GENERIC:11965; reactive part FMN (CHEBI:58210)
- H2O [water]: CHEBI:15377; formula H2O, charge 0; SMILES O
- H(+) [hydron]: CHEBI:15378; formula H, charge 1; SMILES [H+]
Reaction SMILES (left to right): CCCCC/C=C\C/C=C\C/C=C\C/C=C\CCCC(=O)[O-].CC1=C(C)C=C2C(=C1)NC1=C(NC(=O)NC1=O)N2C[C@H](O)[C@H](O)[C@H](O)COP(=O)([O-])[O-].O=O>>CCCCC/C=C\C/C=C\C[C@H]1O[C@H]1C/C=C\CCCC(=O)[O-].CC1=C(C)C=C2C(=C1)/N=C1/C(=O)[N-]C(=O)N=C1N2C[C@H](O)[C@H](O)[C@H](O)COP(=O)([O-])[O-].[H]O[H].[H+]
Status: approved, chemically balanced.

Enzymes curated in Swiss-Prot (3 proteins, 2 organisms):
- Homo sapiens (Human): CYP2C9, Cytochrome P450 2C9 (P11712; physiological direction left-to-right; experimental; PMID:7574697); CYP2J2, Cytochrome P450 2J2 (P51589; physiological direction left-to-right; experimental; PMID:8631948)
- Rattus norvegicus (Rat): Cyp2c11, Cytochrome P450 2C11 (P08683; physiological direction left-to-right; experimental; PMID:10491410)

Literature: PMID:8631948, PMID:10491410, PMID:7574697

These participants make up RHEA:49928: (5Z,8Z,11Z,14Z)-eicosatetraenoate + reduced [NADPH--hemoprotein reductase] + O2 = (8S,9R)-epoxy-(5Z,11Z,14Z)-eicosatrienoate + oxidized [NADPH--hemoprotein reductase] + H2O + H(+)
Gene Ontology function: GO:0106302 arachidonate 8,9-epoxygenase activity
Specific form of: (5Z,8Z,11Z,14Z)-eicosatetraenoate + reduced [NADPH--hemoprotein reductase] + O2 = 8,9-epoxy-(5Z,11Z,14Z)-eicosatrienoate + oxidized [NADPH--hemoprotein reductase] + H2O + H(+) (RHEA:64984)
